CCDC97: innate immunity interactions
Curated in InnateDB. Organism: Homo sapiens.

ZRSR2 interacts with CCDC97 (physical association). anti tag coimmunoprecipitation, epithelial cell, embryonic kidney cell line, PMID 26186194